2-Chloro-N-isopropylacetanilide: biotransformation pathway (enviPath, community package)

2-Chloro-N-isopropylacetanilide (Propachlor) is an acetamide herbicide widely used to protect corn, onion, cabbage, rose bushes, and ornamental plants. This chemical dissipates primarily by biodegradation in the soil ([http://www.ncbi.nlm.nih.gov/pubmed/9925619|Martin et al., 1999]), or in water ([http://www.ncbi.nlm.nih.gov/pubmed/2604396|Steen and Colette, 1989]). Two of the pathways share the same first step ([http://www.ncbi.nlm.nih.gov/pubmed/9925619|Martin et al., 1999]), and are intiated by Pseudomonas sp. PEM1, Acinetobacter sp. BEM2, and Pseudomonas sp. GH1 ([http://www.ncbi.nlm.nih.gov/pubmed/10698790|Martin et al., 2000]). The other pathway is begun by Moraxella sp. DAK3 and continued by Xanthobacter sp. MAB2, ATCC 49876 ([http://www.ncbi.nlm.nih.gov/pubmed/1768085|Villarreal et al. 1991]).

Transformation steps:
1. N-Isopropylaniline (CC(C)NC1=CC=CC=C1) => Catechol (C1=CC(=C(C=C1)O)O)
2. Acetanilide (CC(=O)NC1=CC=CC=C1) => Catechol (C1=CC(=C(C=C1)O)O)
3. 2-Chloro-N-isopropylacetanilide (CC(C)N(C1=CC=CC=C1)C(=O)CCl) => N-Isopropylacetanilide (CC(C)N(C(=O)C)C1=CC=CC=C1)
4. 2-Chloro-N-isopropylacetanilide (CC(C)N(C1=CC=CC=C1)C(=O)CCl) => 2-Chloro-N-isopropylacetamide (CC(C)NC(=O)CCl)
5. Isopropylamine (CC(C)N) => Acetaldehyde (CC=O)
6. N-Isopropylacetanilide (CC(C)N(C(=O)C)C1=CC=CC=C1) => compound 0000076 (CC(=O)[O-])
7. N-Isopropylacetanilide (CC(C)N(C(=O)C)C1=CC=CC=C1) => Acetone (CC(=O)C)
8. 2-Chloro-N-isopropylacetamide (CC(C)NC(=O)CCl) => Carbon Dioxide (C(=O)=O)